Regulon: PCL1 regulon
Organism: Arabidopsis thaliana
Source: PlantRegMap
Regulator gene: AT3G46640, Homeodomain-like superfamily protein

Targets (1):
- PCL1 (AT3G46640), Homeodomain-like superfamily protein: FunTFBS, literature, motif, motif_CE, motif_DGF (seedling)
